Pathway figure: Potential Role of Endothelial Cells in the Pathophysiology, Diagnosis, and Management of Acute Kawasaki Disease
Paper: The Potential Role of Endothelial Cells in the Pathophysiology, Diagnosis, and Management of Acute Kawasaki Disease. Antonino Calvaruso, et al. CJC Open. 2026 Mar;8(3). PMC12983284, F2
Text mining of the figure suggests these Homo sapiens genes: KLF4, S100A12, HMGB1, TLR4, NLRP3, TNF

Caption: (Green circle 1) necrotic cells and peripheral blood mononuclear cells (PBMCs) trigger autophagy of human coronary artery endothelial cells (HCAECs) and release molecules such as high mobility group box 1 (HMGB1) and S100 calcium binding protein A12 (S100A12). These molecules interact with pattern recognition receptors, including the receptor for advanced glycation end-products (RAGE) and toll-like receptor 4 (TLR4), promoting downstream inflammatory signalling. (Green circle 2) This activation leads to the production of reactive oxygen species (ROS), lysosomal disruption, and cathepsin B release, triggering NOD-, LRR- and pyrin domain-containing protein 3 (NLRP3) inflammasome assembly. (Green circle 3) Subsequent caspase-1 activation facilitates the cleavage and secretion of pro-inflammatory cytokines, including interleukin-1β (IL-1β) and interleukin-18 (IL-18). (Green circle 4) These cytokines further act on endothelial cells, inducing phenotypic changes such as endothelial-to-mesenchymal transition (EndoMT), and upregulation of adhesion molecules (vascular cell adhesion molecule [VCAM]-1, intercellular cell adhesion molecule [ICAM]-1), connective tissue growth factor (CTGF), and downregulating the transcription factor Kruppel-like factor 4 (KLF4). Endothelial activation also is associated with the release of endothelial microparticles (EMPs), small vesicles shed from activated or apoptotic endothelial cells. EMPs act as both biomarkers and effectors of vascular injury: they can propagate inflammatory signalling, modulate immune cell activation, and amplify vascular remodelling by transferring bioactive molecules to target cells. These processes contribute to endothelial dysfunction and the development of vasculitis, a hallmark of Kawasaki disease. The green arrows indicate positive regulation of the underlying mechanism, and red arrows indicate inhibition of the pathway. The dashed yellow arrows indicate the final effect. The red box represents a possible therapeutic approach in Kawasaki disease. IL-1 inhibitor. anakinra(); ASA, acetylsalicylic acid; CA, calcium; CsA, cyclosporine; EndoMT, endothelial-mesenchymal transition; EMT, epithelial-mesenchymal transition; FOXO4, Forkhead box protein O4; FTS-B, forsythoside B; ; anti-TNFα, infliximab; IL-1R, interleukin-1 receptor; IVIG, intravenous immunoglobulin; LPS, lipopolysaccharide; NF-κB, nuclear factor kappa-light-chain-enhancer of activated B cells; NFAT, nuclear factor of activated T cells; ; pro IL-1β / pro IL-18, inactive precursors of IL-1β and IL-18
